Monogalactosyldiacylglycerol (1-(9Z,12Z)-octadecadienoyl,2-(7Z,10Z)-hexadecadienoyl, 18:2(9Z,12Z)/16:2(7Z,10Z)) (cpd30379) in ModelSEED biochemistry

Formed in:
- H2O + Digalactosyldiacylglycerol (1-(9Z,12Z)-octadecadienoyl,2-(7Z,10Z)-hexadecadienoyl, 18:2(9Z,12Z)/16:2(7Z,10Z)) <=> Galactose + Monogalactosyldiacylglycerol (1-(9Z,12Z)-octadecadienoyl,2-(7Z,10Z)-hexadecadienoyl, 18:2(9Z,12Z)/16:2(7Z,10Z)) (rxn34906)
- 4 NADPH + O2 + Oxidizedferredoxin + Monogalactosyldiacylglycerol (1-(9Z)-octadecenoyl,2-(7Z,10Z)-hexadecadienoyl, 18:1(9Z)/16:2(7Z,10Z)) <=> 2 H2O + 4 NADP + Reducedferredoxin + Monogalactosyldiacylglycerol (1-(9Z,12Z)-octadecadienoyl,2-(7Z,10Z)-hexadecadienoyl, 18:2(9Z,12Z)/16:2(7Z,10Z)) (rxn34991)
- 4 NADPH + O2 + Oxidizedferredoxin + Monogalactosyldiacylglycerol (1-(9Z,12Z)-octadecadienoyl,2-(7Z)-hexadecenoyl, 18:2(9Z,12Z)/16:1(7Z)) <=> 2 H2O + 4 NADP + Reducedferredoxin + Monogalactosyldiacylglycerol (1-(9Z,12Z)-octadecadienoyl,2-(7Z,10Z)-hexadecadienoyl, 18:2(9Z,12Z)/16:2(7Z,10Z)) (rxn34992)
Consumed in:
- 4 NADPH + O2 + Oxidizedferredoxin + Monogalactosyldiacylglycerol (1-(9Z,12Z)-octadecadienoyl,2-(7Z,10Z)-hexadecadienoyl, 18:2(9Z,12Z)/16:2(7Z,10Z)) <=> 2 H2O + 4 NADP + Reducedferredoxin + Monogalactosyldiacylglycerol (1-(9Z,12Z)-octadecadienoyl,2-(4Z,7Z,10Z)-hexadecatrienoyl, 18:2(9Z,12Z)/16:3(4Z,7Z,10Z)) (rxn34969)
- 4 NADPH + O2 + Oxidizedferredoxin + Monogalactosyldiacylglycerol (1-(9Z,12Z)-octadecadienoyl,2-(7Z,10Z)-hexadecadienoyl, 18:2(9Z,12Z)/16:2(7Z,10Z)) <=> 2 H2O + 4 NADP + Reducedferredoxin + Monogalactosyldiacylglycerol (1-(9Z,12Z)-octadecadienoyl,2-(7Z,10Z,13Z)-hexadecatrienoyl, 18:2(9Z,12Z)/16:3(7Z,10Z,13Z)) (rxn34978)
- 4 NADPH + O2 + Oxidizedferredoxin + Monogalactosyldiacylglycerol (1-(9Z,12Z)-octadecadienoyl,2-(7Z,10Z)-hexadecadienoyl, 18:2(9Z,12Z)/16:2(7Z,10Z)) <=> 2 H2O + 4 NADP + Reducedferredoxin + Monogalactosyldiacylglycerol (1-(9Z,12Z,15Z)-octadecatrienoyl,2-(7Z,10Z)-hexadecadienoyl, 18:3(9Z,12Z,15Z)/16:2(7Z,10Z)) (rxn34981)